# denopamine
Type: synthetic organic

Targets:
- β1-adrenoceptor [ADRB1] (agonist, partial agonist, selective; pKi 5.8-6.1; human; PMID 10531390, 7902433, 20590599, 31624135)
- β1-adrenoceptor [ADRB1] (agonist, partial agonist; pEC50 7.7-8.1; human; PMID 20590599, 31624135)
- β2-adrenoceptor [ADRB2] (agonist, partial agonist; pEC50 5.7-6.4; human; PMID 20590599, 31624135)
- β2-adrenoceptor [ADRB2] (agonist, partial agonist; pKi 5.3-5.8; human; PMID 10531390, 20590599, 31624135)
- β3-adrenoceptor [ADRB3] (agonist, partial agonist; pKi 5.3; human; PMID 21152092, 20590599)
- β3-adrenoceptor [ADRB3] (agonist, partial agonist; pEC50 6.3; human; PMID 20590599)